conserved hypothetical protein (PA0567); also called yqaE

Organism: Pseudomonas aeruginosa PAO1
Location: Cytoplasmic Membrane

Gene Ontology
Component: integral component of membrane